A KEGG BRITE hierarchy (part 32 of 34)

## 4. Lyase reactions
      R11862 epsilon-(gamma-L-Glutamyl)-L-lysine  L-Lysine + 5-Oxoproline
    4.3.2.9
      R03749 (5-L-Glutamyl)-L-amino acid  5-Oxoproline + L-Amino acid
      R02743 gamma-L-Glutamyl-L-cysteine  5-Oxoproline + L-Cysteine
    4.3.2.10
      R00256 L-Glutamine + H2O  L-Glutamate + Ammonia
      R04558 N-(5'-Phospho-D-1'-ribulosylformimino)-5-amino-1-(5''-phospho-D-ribosyl)-4-imidazolecarboxamide + L-Glutamine  D-erythro-1-(Imidazol-4-yl)glycerol 3-phosphate + 1-(5'-Phosphoribosyl)-5-amino-4-imidazolecarboxamide + L-Glutamate
      R12152 N-(5'-Phospho-D-1'-ribulosylformimino)-5-amino-1-(5''-phospho-D-ribosyl)-4-imidazolecarboxamide + Ammonia  1-(5'-Phosphoribosyl)-5-amino-4-imidazolecarboxamide + D-erythro-1-(Imidazol-4-yl)glycerol 3-phosphate + H2O
    4.3.2.11
      R13038 (3R)-3-[(Carboxylmethyl)amino]fatty acid + Acyl-carrier protein  trans-2,3-Dehydroacyl-[acyl-carrier protein] + Glycine + H2O
  4.3.3 Amine-lyases
    4.3.3.1
      R04367 4-Nitrophenyl-3-ketovalidamine  4-Nitroaniline + 5-D-(5/6)-5-C-(Hydroxymethyl)-2,6-dihydroxycyclohex-2-en-1-one
    4.3.3.5
      R09568 4'-O-Demethylrebeccamycin + H2O  Dichloroarcyriaflavin A + beta-D-Glucose
    4.3.3.6
      R00256 L-Glutamine + H2O  L-Glutamate + Ammonia
      R10088 D-Ribose 5-phosphate + D-Glyceraldehyde 3-phosphate + Ammonia  Pyridoxal phosphate + 4 H2O + Orthophosphate
      R10089 D-Ribose 5-phosphate + D-Glyceraldehyde 3-phosphate + L-Glutamine  Pyridoxal phosphate + L-Glutamate + 3 H2O + Orthophosphate
      R07456 D-Glyceraldehyde 3-phosphate + D-Ribulose 5-phosphate + L-Glutamine  Pyridoxal phosphate + L-Glutamate + Orthophosphate + 3 H2O
    4.3.3.7
      R10147 L-Aspartate 4-semialdehyde + Pyruvate  (2S,4S)-4-Hydroxy-2,3,4,5-tetrahydrodipicolinate + H2O
    4.3.3.8
      R04350 L-Mimosine + H2O  3-Hydroxy-4H-pyrid-4-one + Pyruvate + Ammonia
      R11099 2-Iminopropanoate + H2O  Pyruvate + Ammonia
      R11100 Dehydroalanine  2-Iminopropanoate
      R13116 L-Mimosine  3-Hydroxy-4H-pyrid-4-one + Dehydroalanine
    4.3.3.9
      R13353 2 ATP + 2 L-Glutamine + 2 FMN  2 AMP + 2 Diphosphate + 2 3-Amino-1,5-dihydropyridine-2,6-dione + 2 Reduced FMN
      R13354 2 3-Amino-1,5-dihydropyridine-2,6-dione + Oxygen  Indigoidine + 2 H2O
      R13355 2 ATP + 2 L-Glutamine + Oxygen + 2 FMN  2 AMP + 2 Diphosphate + Indigoidine + 2 H2O + 2 Reduced FMN
    4.3.3.-
      R05381 Ethanolamine + Acetaldehyde  Diethanolamine
      R05382 Triethanolamine  Diethanolamine + Acetaldehyde
      R13558 4-Hydroxylaminobenzoate + H2O  3,4-Dihydroxybenzoate + Ammonia
  4.3.99 Other carbon-nitrogen lyases
    4.3.99.3
      R10002 6-Carboxy-5,6,7,8-tetrahydropterin  7-Carboxy-7-carbaguanine + Ammonia
    4.3.99.4
      R10285 Choline  Trimethylamine + Acetaldehyde + H+
    4.3.99.5
      R12947 (2S)-2-Nitrobutanedioate  Fumarate + Nitrite
4.4 Carbon-sulfur lyases
  4.4.1 Carbon-sulfur lyases (only sub-subclass identified to date)
    4.4.1.1
      R01001 L-Cystathionine + H2O  L-Cysteine + Ammonia + 2-Oxobutanoate
      R08632 L-Cystathionine  L-Cysteine + 2-Aminobut-2-enoate
      R00782 L-Cysteine + H2O  Hydrogen sulfide + Pyruvate + Ammonia
      R02408 L-Cystine + H2O  Pyruvate + Ammonia + Thiocysteine
      R04770 L-Selenomethionine + H2O  Methaneselenol + Ammonia + 2-Oxobutanoate
      R04930 L-Selenocystathionine + H2O  L-Selenocysteine + Ammonia + 2-Oxobutanoate
      R09366 Se-Methyl-L-selenocysteine + H2O  Pyruvate + Ammonia + Methaneselenol
    4.4.1.2
      R01283 L-Homocysteine + H2O  Hydrogen sulfide + Ammonia + 2-Oxobutanoate
      R08633 L-Homocysteine  Hydrogen sulfide + 2-Aminobut-2-enoate
    4.4.1.3
      R02574 S,S-Dimethyl-beta-propiothetin  Dimethyl sulfide + Acrylic acid
    4.4.1.4
      R03901 S-Alkyl-L-cysteine S-oxide  Alkyl sulfenate + Dehydroalanine
    4.4.1.5
      R02530 (R)-S-Lactoylglutathione  Glutathione + Methylglyoxal
    4.4.1.9
      R03524 L-Cysteine + Hydrogen cyanide  Hydrogen sulfide + 3-Cyano-L-alanine
      R02846 Cysteine + Cyanide ion  Hydrogen sulfide + 3-Cyano-L-alanine
    4.4.1.10
      R00901 L-Cysteine + Sulfite  Hydrogen sulfide + L-Cysteate
    4.4.1.11
      R00654 L-Methionine + H2O  Methanethiol + Ammonia + 2-Oxobutanoate
      R08635 L-Methionine  Methanethiol + 2-Aminobut-2-enoate
      R04770 L-Selenomethionine + H2O  Methaneselenol + Ammonia + 2-Oxobutanoate
    4.4.1.13
      R12188 L-Cysteine-S-conjugate + H2O  Thiol + Ammonia + Pyruvate
      R00782 L-Cysteine + H2O  Hydrogen sulfide + Pyruvate + Ammonia
      R01286 L-Cystathionine + H2O  L-Homocysteine + Ammonia + Pyruvate
      R02408 L-Cystine + H2O  Pyruvate + Ammonia + Thiocysteine
      R02953 S-Alkyl-L-cysteine + H2O  Alkyl thiol + Ammonia + Pyruvate
      R03528 L-Cysteine-S-conjugate + H2O  Aryl thiol + Ammonia + Pyruvate
      R04941 L-Selenocystathionine + H2O  Selenohomocysteine + Ammonia + Pyruvate
      R09366 Se-Methyl-L-selenocysteine + H2O  Pyruvate + Ammonia + Methaneselenol
    4.4.1.14
      R00179 S-Adenosyl-L-methionine  1-Aminocyclopropane-1-carboxylate + 5'-Methylthioadenosine
    4.4.1.15
      R01874 D-Cysteine + H2O  Hydrogen sulfide + Ammonia + Pyruvate
    4.4.1.16
      R03599 L-Selenocysteine + Reduced acceptor  Hydrogen selenide + L-Alanine + Acceptor
    4.4.1.17
      R02480 Cytochrome c  Apocytochrome c + Heme
    4.4.1.19
      R07476 (2R)-O-Phospho-3-sulfolactate  Sulfite + Phosphoenolpyruvate
    4.4.1.20
      R03059 Leukotriene A4 + Glutathione  Leukotriene C4
    4.4.1.21
      R01291 S-Ribosyl-L-homocysteine  (S)-4,5-Dihydroxypentane-2,3-dione + L-Homocysteine
    4.4.1.22
      R06982 Glutathione + Formaldehyde  S-(Hydroxymethyl)glutathione
    4.4.1.23
      R05761 (R)-2-Hydroxypropyl-CoM  (2R)-1,2-Epoxypropane + Coenzyme M
      R05762 (S)-2-Hydroxypropyl-CoM  (S)-1,2-Epoxypropane + Coenzyme M
      R11897 Ethylene oxide + Coenzyme M  2-Hydroxyethyl-CoM
      R11899 Chloroethylene oxide + Coenzyme M  2-Chloro-2-hydroxyethyl-CoM
    4.4.1.24
      R07633 (2R)-3-Sulfolactate  Pyruvate + HSO3-
    4.4.1.25
      R07634 L-Cysteate + H2O  Pyruvate + HSO3- + Ammonia
    4.4.1.26
      R10278 3,5,7-Trioxododecanoyl-CoA  CoA + 2,4-Dihydroxy-6-pentylbenzoate
    4.4.1.28
      R00782 L-Cysteine + H2O  Hydrogen sulfide + Pyruvate + Ammonia
    4.4.1.34
      R11411 2-(Glutathion-S-yl)-2-methylbut-3-en-1-ol  (3R)-3,4-Epoxy-3-methylbut-1-ene + Glutathione
    4.4.1.35
      R02408 L-Cystine + H2O  Pyruvate + Ammonia + Thiocysteine
    4.4.1.36
      R11023 S-(Hercyn-2-yl)-L-cysteine S-oxide + Reduced acceptor  Ergothioneine + Pyruvate + Ammonia + Acceptor
      R11864 S-(Hercyn-2-yl)-L-cysteine S-oxide + H2O  2-(Hydroxysulfanyl)hercynine + Pyruvate + Ammonia
      R11865 2-(Hydroxysulfanyl)hercynine + Reduced acceptor  Ergothioneine + Acceptor + H2O
    4.4.1.37
      R12059 ATP + Pyridinium-3,5-biscarboxylic acid mononucleotide  Diphosphate + 5-Carboxy-1-(5-O-phospho-beta-D-ribofuranosyl)pyridin-1-ium-3-carbonyl adenylate
      R12060 5-Carboxy-1-(5-O-phospho-beta-D-ribofuranosyl)pyridin-1-ium-3-carbonyl adenylate + [Protein]-L-cysteine  AMP + [Protein]-S-[5-carboxy-1-(5-O-phosphono-beta-D-ribofuranosyl)pyridin-1-ium-3-carbonyl]-L-cysteine
      R12061 [Protein]-S-[5-carboxy-1-(5-O-phosphono-beta-D-ribofuranosyl)pyridin-1-ium-3-carbonyl]-L-cysteine  [Protein]-dehydroalanine + Pyridinium-3-carboxy-5-thiocarboxylic acid mononucleotide
      R12062 [Protein]-L-cysteine + Pyridinium-3,5-biscarboxylic acid mononucleotide + ATP  [Protein]-dehydroalanine + Pyridinium-3-carboxy-5-thiocarboxylic acid mononucleotide + AMP + Diphosphate
      R12063 ATP + Pyridinium-3-carboxy-5-thiocarboxylic acid mononucleotide  Diphosphate + 1-(5-O-Phospho-beta-D-ribofuranosyl)-5-(sulfanylcarbonyl)pyridin-1-ium-3-carbonyl adenylate
      R12064 1-(5-O-Phospho-beta-D-ribofuranosyl)-5-(sulfanylcarbonyl)pyridin-1-ium-3-carbonyl adenylate + [Protein]-L-cysteine  AMP + [Protein]-S-[1-(5-O-phosphono-beta-D-ribofuranosyl)-5-(sulfanylcarbonyl)pyridin-1-ium-3-carbonyl]-L-cysteine
      R12065 [Protein]-S-[1-(5-O-phosphono-beta-D-ribofuranosyl)-5-(sulfanylcarbonyl)pyridin-1-ium-3-carbonyl]-L-cysteine  [Protein]-dehydroalanine + Pyridinium-3,5-bisthiocarboxylate mononucleotide
      R12066 [Protein]-L-cysteine + Pyridinium-3-carboxy-5-thiocarboxylic acid mononucleotide + ATP  [Protein]-dehydroalanine + Pyridinium-3,5-biscarboxylic acid mononucleotide + AMP + Diphosphate
    4.4.1.38
      R12763 2-Hydroxyethanesulfonate  Acetaldehyde + Sulfite
    4.4.1.41
      R12764 (2S)-2,3-Dihydroxypropane-1-sulfonate  Hydroxyacetone + Sulfite
    4.4.1.42
      R13107 S-Adenosyl-L-methionine  L-Homoserine lactone + 5'-Methylthioadenosine
    4.4.1.43
      R13112 Canavanine  Vinylglycine + N-Hydroxyguanidine
      R13113 Vinylglycine  (2E)-2-Aminobut-2-enoate
      R13114 (2E)-2-Aminobut-2-enoate + H2O  L-Homoserine
      R13115 Canavanine + H2O  L-Homoserine + N-Hydroxyguanidine
    4.4.1.44
      R13537 Pantetheine + (3S,5S)-Carbapenam-3-carboxylic acid + S-Adenosyl-L-methionine  (2R,3R,5R)-2-(S-Pantetheinyl)-carbapenam-3-carboxylate + 5'-Deoxyadenosine + L-Methionine
    4.4.1.45
      R12059 ATP + Pyridinium-3,5-biscarboxylic acid mononucleotide  Diphosphate + 5-Carboxy-1-(5-O-phospho-beta-D-ribofuranosyl)pyridin-1-ium-3-carbonyl adenylate
      R12063 ATP + Pyridinium-3-carboxy-5-thiocarboxylic acid mononucleotide  Diphosphate + 1-(5-O-Phospho-beta-D-ribofuranosyl)-5-(sulfanylcarbonyl)pyridin-1-ium-3-carbonyl adenylate
      R13530 [Protein]-L-cysteine + Pyridinium-3,5-biscarboxylic acid mononucleotide + ATP + Reduced acceptor  [Protein]-L-cysteine + Pyridinium-3-carboxy-5-thiocarboxylic acid mononucleotide + AMP + Diphosphate + Acceptor
      R13531 [Protein]-L-cysteine + 5-Carboxy-1-(5-O-phospho-beta-D-ribofuranosyl)pyridin-1-ium-3-carbonyl adenylate + Reduced acceptor  [Protein]-L-cysteine + Pyridinium-3-carboxy-5-thiocarboxylic acid mononucleotide + AMP + Acceptor
      R13532 [Protein]-L-cysteine + Pyridinium-3-carboxy-5-thiocarboxylic acid mononucleotide + ATP + Reduced acceptor  [Protein]-L-cysteine + Pyridinium-3,5-bisthiocarboxylate mononucleotide + AMP + Diphosphate + Acceptor
      R13533 [Protein]-L-cysteine + 1-(5-O-Phospho-beta-D-ribofuranosyl)-5-(sulfanylcarbonyl)pyridin-1-ium-3-carbonyl adenylate + Reduced acceptor  [Protein]-L-cysteine + Pyridinium-3,5-bisthiocarboxylate mononucleotide + AMP + Acceptor
    4.4.1.-
      R08170 S-(Indolylmethylthiohydroximoyl)-L-cysteine + H2O  Indolylmethylthiohydroximate + Pyruvate + Ammonia
      R08654 S-(Phenylacetothiohydroximoyl)-L-cysteine + H2O  Phenylacetothiohydroximate + Pyruvate + Ammonia
      R08660 S-(Hydroxyphenylacetothiohydroximoyl)-L-cysteine + H2O  p-Hydroxyphenylacetothiohydroximate + Pyruvate + Ammonia
      R08667 S-(4-Methylthiobutylthiohydroximoyl)-L-cysteine + H2O  4-Methylthiobutylthiohydroximate + Pyruvate + Ammonia
      R08686 S-Alkyl-thiohydroximate + H2O  Thiohydroximic acid + Pyruvate + Ammonia
4.5 Carbon-halide lyases
  4.5.1 Carbon-halide lyases (only sub-subclass identified to date)
    4.5.1.1
      R04522 DDT  1,1-Dichloro-2,2-bis(4-chlorophenyl)ethylene + Hydrochloric acid
    4.5.1.2
      R01031 3-Chloro-D-alanine + H2O  Pyruvate + Hydrochloric acid + Ammonia
    4.5.1.3
      R00603 Dichloromethane + H2O  Formaldehyde + 2 Hydrochloric acid
    4.5.1.4
      R02605 2-Amino-4-chloro-4-pentenoic acid + H2O  2-Hydroxy-2,4-pentadienoate + Cl- + Ammonia
    4.5.1.5
      R04003 3-Chloro-L-alanine + Thioglycolate  S-Carboxymethyl-L-cysteine + Cl-
    4.5.1.-
      R05384 TDE  1-Chloro-2,2-bis(4'-chlorophenyl)ethylene + Hydrochloric acid
      R05385 1-Chloro-2,2-bis(4'-chlorophenyl)ethane  unsym-Bis(4'-chlorophenyl)ethylene + Hydrochloric acid
      R05386 Lindane  gamma-Pentachlorocyclohexene + Hydrochloric acid
      R05387 gamma-Pentachlorocyclohexene  1,3,4,6-Tetrachloro-1,4-cyclohexadiene + Hydrochloric acid
      R05388 5-Chloro-1,2,4-trihydroxybenzene  2-Hydroxy-1,4-benzoquinone + Hydrochloric acid
      R12409 2-Amino-4-chloro-4-pentenoic acid  L-Propargylglycine + Cl- + H+
4.6 Phosphorus-oxygen lyases
  4.6.1 Phosphorus-oxygen lyases (only sub-subclass identified to date)
    4.6.1.1
      R00089 ATP  3',5'-Cyclic AMP + Diphosphate
      R00434 GTP  3',5'-Cyclic GMP + Diphosphate
    4.6.1.2
      R00434 GTP  3',5'-Cyclic GMP + Diphosphate
    4.6.1.6
      R00574 CTP  3',5'-Cyclic CMP + Diphosphate
    4.6.1.12
      R05637 2-Phospho-4-(cytidine 5'-diphospho)-2-C-methyl-D-erythritol  2-C-Methyl-D-erythritol 2,4-cyclodiphosphate + CMP
    4.6.1.13
      R03364 1-Phosphatidyl-D-myo-inositol  D-myo-Inositol 1,2-cyclic phosphate + 1,2-Diacyl-sn-glycerol
      R03332 1-Phosphatidyl-D-myo-inositol + H2O  Inositol 1-phosphate + 1,2-Diacyl-sn-glycerol
    4.6.1.14
      R07635 6-(alpha-D-Glucosaminyl)-1-phosphatidyl-1D-myo-inositol  6-(alpha-D-Glucosaminyl)-1D-myo-inositol 1,2-cyclic phosphate + 1,2-Diacyl-sn-glycerol
      R04459 Variant-surface-glycoprotein 1,2-dimyristyl-sn-phosphatidylinositol  Soluble variant-surface-glycoprotein + 1,2-Dimyristyl-sn-glycerol
    4.6.1.15
      R07636 FAD  AMP + Riboflavin cyclic-4',5'-phosphate
    4.6.1.17
      R11372 (8S)-3',8-Cyclo-7,8-dihydroguanosine 5'-triphosphate + H2O  Precursor Z + Diphosphate
    4.6.1.26
      R12998 UTP  3',5'-Cyclic UMP + Diphosphate
4.7 carbon-phosphorus lyases
  4.7.1 carbon-phosphorus lyases (only sub-subclass identified to date)
    4.7.1.1
      R10204 alpha-D-Ribose 1-methylphosphonate 5-phosphate + S-Adenosyl-L-methionine + Reduced acceptor  alpha-D-Ribose 1,2-cyclic phosphate 5-phosphate + Methane + L-Methionine + 5'-Deoxyadenosine + Acceptor
4.8 Nitrogen-oxygen lyases
  4.8.1 Hydro-lyases
    4.8.1.1
      R12913 N5-Hydroxy-L-ornithine  (3S)-1,2-Diazinane-3-carboxylate + H2O
    4.8.1.2
      R02827 Aldoxime  Nitrile + H2O
    4.8.1.3
      R04093 Indole-3-acetaldehyde oxime  3-Indoleacetonitrile + H2O
    4.8.1.4
      R07638 (Z)-Phenylacetaldehyde oxime  Phenylacetonitrile + H2O
    4.8.1.5
      R13121 N-(Sulfonatooxy)alkanimidothioate  Nitrile + Sulfate + Sulfur
    4.8.1.6
      R13129 N-(Sulfonatooxy)alkenimidothioic acid  Epithionitrile + Sulfate
    4.8.1.7
      R13132 Phenyl-N-(sulfonatooxy)methanimidothioate  Benzyl thiocyanate + Sulfate
    4.8.1.8
      R13133 N-(Sulfonatooxy)prop-2-enimidothioate  Prop-2-enylthiocyanate + Sulfate
      R13134 N-(Sulfonatooxy)prop-2-enimidothioate  2-(Thiiran-2-yl)acetonitrile + Sulfate
4.98 ATP-independent chelatases
  4.98.1 Forming coordination complexes
    4.98.1.1
      R00310 Protoporphyrin + Fe2+  Heme + 2 H+
4.99 Other lyases
  4.99.1 Sole sub-subclass for lyases that do not belong in the other subclasses
    4.99.1.2
      R03529 Alkylmercury + H+  Alkane + Mercury(2+)
      R09339 Methylmercury + H+  Methane + Mercury(2+)
    4.99.1.3
      R05807 Sirohydrochlorin + Cobalt ion  Cobalt-sirohydrochlorin + 2 H+
    4.99.1.4
      R02864 Siroheme + 2 H+  Fe2+ + Sirohydrochlorin
    4.99.1.9
      R11329 Fe-coproporphyrin III + 2 H+  Coproporphyrin III + Fe2+
    4.99.1.10
      R08584 Chlorophyll a + 2 H+  Pheophytin a + Magnesium cation
      R09033 Chlorophyllide + 2 H+  Pheophorbide a + Magnesium cation
    4.99.1.11
      R11626 Sirohydrochlorin + Nickel(2+)  Nickel-sirohydrochlorin + 2 H+
    4.99.1.12
      R11921 Ni(II)-pyridinium-3,5-bisthiocarboxylate mononucleotide  Pyridinium-3,5-bisthiocarboxylate mononucleotide + Nickel(2+)
    4.99.1.-
      R04248 2-Aminoethylphosphonate + Hydrogen peroxide  Ethanolamine + Orthophosphate
4.-
  4.-.-
    4.-.-.-
      R09305 7,9,12-Octaketide intermediate 3  Octaketide bicyclic intermediate + H2O

## 5. Isomerase reactions
5.1 Racemases and epimerases
  5.1.1 Acting on amino acids and derivatives
    5.1.1.1
      R00401 L-Alanine  D-Alanine
    5.1.1.2
      R00655 L-Methionine  D-Methionine
    5.1.1.3
      R00260 L-Glutamate  D-Glutamate
    5.1.1.4
      R01255 L-Proline  D-Proline
    5.1.1.5
      R00460 L-Lysine  D-Lysine
    5.1.1.6
      R01467 L-Threonine  D-Threonine
    5.1.1.7
      R02735 LL-2,6-Diaminoheptanedioate  meso-2,6-Diaminoheptanedioate
    5.1.1.8
      R03296 Hydroxyproline  cis-4-Hydroxy-D-proline
    5.1.1.9
      R00567 L-Arginine  D-Arginine
      R00672 L-Ornithine  D-Ornithine
    5.1.1.10
      R01265 L-Amino acid  D-Amino acid
      R00460 L-Lysine  D-Lysine
      R00567 L-Arginine  D-Arginine
      R00579 L-Glutamine  D-Glutamine
      R00589 L-Serine  D-Serine
      R00672 L-Ornithine  D-Ornithine
      R00903 L-Cysteine  D-Cysteine
    5.1.1.11
      R00686 ATP + L-Phenylalanine + H2O  AMP + Diphosphate + D-Phenylalanine
    5.1.1.12
      R00672 L-Ornithine  D-Ornithine
    5.1.1.13
      R00491 L-Aspartate  D-Aspartate
    5.1.1.14
      R03073 Isonocardicin A  Nocardicin A
      R10883 Isonocardicin C  Nocardicin C
    5.1.1.15
      R04736 L-Lysine 1,6-lactam  D-2-Aminohexano-6-lactam
    5.1.1.16
      R05175 omega-Agatoxin IVC  omega-Agatoxin IVB
    5.1.1.17
      R04147 Isopenicillin N  Penicillin N
    5.1.1.18
      R00589 L-Serine  D-Serine
    5.1.1.19
      R10488 O-Ureido-L-serine  O-Ureido-D-serine
    5.1.1.20
      R10938 L-Alanyl-D-glutamate  L-Alanyl-L-glutamate
    5.1.1.21
      R11078 L-Isoleucine  D-allo-Isoleucine
    5.1.1.22
      R11630 (-)-Betonicine  Turicine
      R11631 Stachydrine  D-Proline betaine
    5.1.1.23
      R12271 ATP + UDP-N-acetyl-alpha-D-muramoyl-L-alanyl-L-glutamate + H2O  AMP + Diphosphate + UDP-N-acetylmuramoyl-L-alanyl-D-glutamate
    5.1.1.24
      R12313 L-Histidine  D-Histidine
    5.1.1.25
      R13097 N-Acetyl-D-glutamate  N-Acetyl-L-glutamate
  5.1.2 Acting on hydroxy acids and derivatives
    5.1.2.1
      R01450 (S)-Lactate  (R)-Lactate
    5.1.2.2
      R03791 (S)-Mandelate  (R)-Mandelate
      R04161 (S)-4-Hydroxymandelate  (R)-4-Hydroxymandelate
    5.1.2.3
      R03276 (S)-3-Hydroxybutanoyl-CoA  (R)-3-Hydroxybutanoyl-CoA
    5.1.2.4
      R02949 (R)-Acetoin  (S)-Acetoin
    5.1.2.5
      R02546 (R,R)-Tartaric acid  meso-Tartaric acid
    5.1.2.6
      R02318 (1R,2S)-1-Hydroxypropane-1,2,3-tricarboxylate  (1S,2S)-1-Hydroxypropane-1,2,3-tricarboxylate
    5.1.2.7
      R11624 D-Tagaturonate  D-Fructuronate
    5.1.2.-
      R05642 2-Hydroxy-2H-benzo[h]chromene-2-carboxylate  cis-4-(1'-Hydroxynaphth-2'-yl)-2-oxobut-3-enoate
  5.1.3 Acting on carbohydrates and derivatives
    5.1.3.1
      R01529 D-Ribulose 5-phosphate  D-Xylulose 5-phosphate
    5.1.3.2
      R00291 UDP-glucose  UDP-alpha-D-galactose
      R00418 UDP-N-acetyl-alpha-D-glucosamine  UDP-N-acetyl-D-galactosamine
      R02984 dTDP-glucose  dTDP-galactose
    5.1.3.3
      R01602 alpha-D-Glucose  beta-D-Glucose
      R10619 D-Galactose  alpha-D-Galactose
    5.1.3.4
      R05850 L-Ribulose 5-phosphate  D-Xylulose 5-phosphate
    5.1.3.5
      R01473 UDP-L-arabinose  UDP-D-xylose
    5.1.3.6
      R01385 UDP-glucuronate  UDP-D-galacturonate
    5.1.3.7
      R00418 UDP-N-acetyl-alpha-D-glucosamine  UDP-N-acetyl-D-galactosamine
    5.1.3.8
      R02652 N-Acyl-D-glucosamine  N-Acyl-D-mannosamine
      R01207 N-Acetyl-D-glucosamine  N-Acetyl-D-mannosamine
    5.1.3.9
      R02770 N-Acyl-D-mannosamine 6-phosphate  N-Acyl-D-glucosamine 6-phosphate
      R02087 N-Acetyl-D-glucosamine 6-phosphate  N-Acetyl-D-mannosamine 6-phosphate
    5.1.3.10
      R04266 CDP-3,6-dideoxy-D-glucose  CDP-3,6-dideoxy-D-mannose
    5.1.3.11
      R01445 Cellobiose  4-O-beta-D-Glucopyranosyl-D-mannose
      R06245 Cellobiose  G01630
      R10810 Mannobiose  4-O-beta-D-Mannopyranosyl-D-glucopyranose
    5.1.3.13
      R06514 dTDP-4-oxo-6-deoxy-D-glucose  dTDP-4-dehydro-beta-L-rhamnose
    5.1.3.14
      R00420 UDP-N-acetyl-alpha-D-glucosamine  UDP-N-acetyl-D-mannosamine
      R00414 UDP-N-acetyl-alpha-D-glucosamine + H2O  N-Acetyl-D-mannosamine + UDP
      R02707 N-Acetyl-D-mannosamine + UDP  UDP-N-acetyl-D-mannosamine + H2O
    5.1.3.15
      R02739 alpha-D-Glucose 6-phosphate  beta-D-Glucose 6-phosphate
    5.1.3.16
      R03881 UDP-glucosamine  UDP-galactosamine
    5.1.3.17
      R04389 Heparosan-N-sulfate D-glucuronate  Heparosan-N-sulfate L-iduronate
    5.1.3.18
      R00889 GDP-mannose  GDP-L-galactose
      R07672 GDP-mannose  GDP-L-gulose
    5.1.3.19
      R04104 Chondroitin  Dermatan
    5.1.3.20
      R05176 ADP-D-glycero-beta-D-manno-heptose  ADP-L-glycero-beta-D-manno-heptose
    5.1.3.21
      R07319 alpha-Maltose  beta-Maltose
    5.1.3.22
      R03244 L-Ribulose 5-phosphate  L-Xylulose 5-phosphate
    5.1.3.23
      R09600 UDP-2,3-diacetamido-2,3-dideoxy-alpha-D-glucuronate  UDP-2,3-diacetamido-2,3-dideoxy-alpha-D-mannuronate
    5.1.3.24
      R09797 N-Acetyl-alpha-neuraminate  N-Acetyl-beta-neuraminate
      R12769 N-Acetyl-alpha-neuraminate  Aceneuramate
      R12770 Aceneuramate  N-Acetyl-beta-neuraminate
    5.1.3.25
      R10279 dTDP-6-deoxy-beta-L-talose  dTDP-L-rhamnose
    5.1.3.26
      R10554 N-Acetyl-D-glucosaminyldiphosphoundecaprenol  N-Acetyl-alpha-D-galactosaminyl-diphospho-ditrans,octacis-undecaprenol
    5.1.3.27
      R06437 dTDP-4-oxo-6-deoxy-D-glucose  dTDP-4-oxo-6-deoxy-D-allose
    5.1.3.28
      R10676 UDP-2-acetamido-2,6-dideoxy-beta-L-talose  UDP-N-acetyl-beta-L-fucosamine
    5.1.3.29
      R10764 alpha-L-Fucopyranose  beta-L-Fucopyranose
    5.1.3.30
      R10817 D-Psicose  D-Fructose
    5.1.3.31
      R10817 D-Psicose  D-Fructose
      R10818 D-Tagatose  D-Sorbose
    5.1.3.32
      R10819 alpha-L-Rhamnose  beta-L-Rhamnose
    5.1.3.33
      R11079 2-epi-5-epi-Valiolone  5-epi-Valiolone
    5.1.3.34
      R11080 3-D-Glucosyl-1,2-diacylglycerol  1,2-Diacyl-3-beta-D-galactosyl-sn-glycerol
    5.1.3.35
      R11081 2-epi-5-epi-Valiolone 7-phosphate  5-epi-Valiolone 7-phosphate
    5.1.3.37
      R08693 (beta-D-Mannuronate)n  (Alginate)n
    5.1.3.38
      R11330 D-Erythrulose 1-phosphate  Erythrulose 1-phosphate
    5.1.3.40
      R11623 D-Tagatose 6-phosphate  D-Fructose 6-phosphate
    5.1.3.41
      R11720 Fructoselysine  Psicoselysine
    5.1.3.42
      R12220 D-Glucosamine 6-phosphate  D-Galactosamine 6-phosphate
    5.1.3.43
      R12314 6-Sulfo-alpha-D-quinovose  6-Sulfo-beta-D-quinovose
    5.1.3.44
      R12664 beta-D-Mannose  beta-D-Glucose
    5.1.3.45
      R08706 UDP-N-acetyl-2-amino-2-deoxy-D-glucuronate  UDP-N-acetyl-D-galactosaminuronic acid
    5.1.3.-
      R01387 UDP-glucuronate  UDP-L-iduronate
      R06433 dTDP-4-oxo-2,6-dideoxy-D-allose  dTDP-4-oxo-2,6-dideoxy-L-mannose
      R06628 dTDP-3-amino-2,3,6-trideoxy-C-methyl-D-erythro-hexopyranos-4-ulose  dTDP-L-4-oxovancosamine
      R07673 GDP-L-gulose  GDP-L-galactose
      R08597 dTDP-4-oxo-2,6-dideoxy-D-glucose  dTDP-4-oxo-2,6-dideoxy-L-mannose
      R08704 UDP-4-dehydro-6-deoxy-D-glucose  UDP-4-keto-rhamnose
      R08708 CDP-4-dehydro-3,6-dideoxy-D-glucose  CDP-4-dehydro-3,6-dideoxy-D-glucose epimer
      R08904 Neomycin C  Neomycin B
      R08934 dTDP-3-methyl-4-oxo-2,6-dideoxy-D-glucose  dTDP-3-methyl-4-oxo-2,6-dideoxy-L-allose
      R09031 D-Allulose 6-phosphate  D-Fructose 6-phosphate
      R11046 dTDP-3-N,N-dimethylamino-2,3,6-trideoxy-4-keto-D-glucose  dTDP-3-N,N-dimethylamino-4-oxo-2,3,6-trideoxy-L-allose
      R11286 Paromomycin II  Paromomycin
      R11288 5'''-epi-Lividomycin B  Lividomycin B
      R12551 UDP-2-acetamido-2,6-dideoxy-beta-L-mannose  UDP-2-acetamido-2,6-dideoxy-beta-L-glucose
      R12554 UDP-2-acetamido-2,6-dideoxy-beta-L-arabino-hexos-4-ulose  UDP-2-acetamido-4-dehydro-2,6-dideoxyglucose
      R12558 UDP-2-acetamido-4-(D-alanylamino)-2,4,6-trideoxy-alpha-D-glucopyranose  UDP-2-acetamido-4-(D-alanylamino)-2,4,6-trideoxy-alpha-D-mannopyranose
      R12563 UDP-2,4-diacetamido-2,4,6-trideoxy-beta-L-idose  UDP-2,4-diacetamido-2,4,6-trideoxy-beta-L-gulose
  5.1.99 Acting on other compounds
    5.1.99.1
      R02765 (R)-Methylmalonyl-CoA  (S)-Methylmalonyl-CoA
      R09979 (2S)-Ethylmalonyl-CoA  (2R)-Ethylmalonyl-CoA
    5.1.99.2
      R03228 16alpha-Hydroxysteroid  16beta-Hydroxysteroid
    5.1.99.3
      R03925 (S)-Allantoin  (R)(-)-Allantoin
    5.1.99.4
      R04729 (2S)-2-Methylacyl-CoA  (2R)-2-Methylacyl-CoA
      R08734 (25R)-3alpha,7alpha,12alpha-Trihydroxy-5beta-cholestan-26-oyl-CoA  (25S)-3alpha,7alpha,12alpha-Trihydroxy-5beta-cholestan-26-oyl-CoA
      R08739 (25R)-3alpha,7alpha-Dihydroxy-5beta-cholestanoyl-CoA  (25S)-3alpha,7alpha-Dihydroxy-5beta-cholestanoyl-CoA
      R13462 (25R)-3-Oxocholest-4-en-26-oyl-CoA  (25S)-3-Oxocholest-4-en-26-oyl-CoA
    5.1.99.5
      R09704 D-5-Monosubstituted hydantoin  L-5-Monosubstituted hydantoin
    5.1.99.6
      R10280 (6R)-6beta-Hydroxy-1,4,5,6-tetrahydronicotinamide-adenine dinucleotide  (6S)-6beta-Hydroxy-1,4,5,6-tetrahydronicotinamide-adenine dinucleotide
      R10281 (6R)-6beta-Hydroxy-1,4,5,6-tetrahydronicotinamide-adenine dinucleotide phosphate  (6S)-6beta-Hydroxy-1,4,5,6-tetrahydronicotinamide-adenine dinucleotide phosphate
    5.1.99.7
      R11082 7,8-Dihydroneopterin 3'-triphosphate  7,8-Dihydromonapterin 3'-triphosphate
    5.1.99.8
      R11073 7,8-Dihydroneopterin  7,8-Dihydromonapterin
  5.1.- Racemases and epimerases
    5.1.-.-
      R06730 Ecgonine  Pseudoecgonine
      R11772 5-Dehydro-L-gluconate  D-Tagaturonate
      R13055 (R)-Dihydrodaidzein  (S)-Dihydrodaidzein
5.2 cis-trans-Isomerases
  5.2.1 cis-trans Isomerases (only sub-subclass identified to date)
    5.2.1.1
      R01087 Maleic acid  Fumarate
    5.2.1.2
      R03181 4-Maleylacetoacetate  4-Fumarylacetoacetate
      R03868 Maleylpyruvate  3-Fumarylpyruvate
    5.2.1.4
      R03868 Maleylpyruvate  3-Fumarylpyruvate
    5.2.1.5
      R03627 Linoleate  Rumenic acid
    5.2.1.6
      R04538 (E)-2-(2-Furyl)-3-(5-nitro-2-furyl)acrylamide  (Z)-2-(2-Furyl)-3-(5-nitro-2-furyl)acrylamide
    5.2.1.8
      R04273 Peptidylproline (omega=180)  Peptidylproline (omega=0)
    5.2.1.9
      R03265 (2E,6E)-Farnesol  (2Z,6E)-Farnesol
    5.2.1.10
      R04576 cis-2-Chloro-4-carboxymethylenebut-2-en-1,4-olide  trans-2-Chloro-4-carboxymethylenebut-2-en-1,4-olide
    5.2.1.12
      R09655 9,15,9'-tricis-zeta-Carotene  9,9'-dicis-zeta-Carotene
    5.2.1.13
      R07512 7,9,7',9'-tetracis-Lycopene  Lycopene
    5.2.1.14
      R10282 beta-Carotene  9-cis-beta-Carotene
    5.2.1.-
      R04686 trans-beta-D-Glucosyl-2-hydroxycinnamate  cis-beta-D-Glucosyl-2-hydroxycinnamate
      R08098 trans-Geranyl-CoA  Geranoyl-CoA
5.3 Intramolecular oxidoreductases
  5.3.1 Interconverting aldoses and ketoses, and related compounds
    5.3.1.1
      R01015 D-Glyceraldehyde 3-phosphate  Glycerone phosphate
    5.3.1.3
      R01577 D-Arabinose  D-Ribulose
      R03163 L-Fucose  L-Fuculose
    5.3.1.4
      R12991 beta-L-Arabinopyranose  L-Ribulose
      R01761 L-Arabinose  L-Ribulose
      R13545 D-Galactose  D-Tagatose
    5.3.1.5
      R12986 alpha-D-Xylose  alpha-D-Xylulofuranose
      R00307 alpha-D-Glucose  alpha-D-Fructofuranose
      R00878 alpha-D-Glucose  D-Fructose
      R01432 D-Xylose  D-Xylulose
    5.3.1.6
      R01056 D-Ribose 5-phosphate  D-Ribulose 5-phosphate
      R09030 D-Allose 6-phosphate  D-Allulose 6-phosphate
    5.3.1.7
      R00877 D-Mannose  D-Fructose
    5.3.1.8
      R00772 D-Mannose 6-phosphate  D-Fructose 6-phosphate
      R01819 D-Mannose 6-phosphate  beta-D-Fructose 6-phosphate
    5.3.1.9
      R02740 alpha-D-Glucose 6-phosphate  beta-D-Fructose 6-phosphate
      R00771 D-Glucose 6-phosphate  D-Fructose 6-phosphate
      R02739 alpha-D-Glucose 6-phosphate  beta-D-Glucose 6-phosphate
      R03321 beta-D-Glucose 6-phosphate  beta-D-Fructose 6-phosphate
      R13199 alpha-D-Glucose 6-phosphate  D-Fructose 6-phosphate
    5.3.1.12
      R01482 D-Glucuronate  D-Fructuronate
      R01983 D-Galacturonate  D-Tagaturonate
    5.3.1.13
      R01530 D-Arabinose 5-phosphate  D-Ribulose 5-phosphate
    5.3.1.14
      R02437 L-Rhamnose  L-Rhamnulose
    5.3.1.15
      R01898 D-Xylulose  D-Lyxose
    5.3.1.16
      R04640 5-(5-Phospho-D-ribosylaminoformimino)-1-(5-phosphoribosyl)-imidazole-4-carboxamide  N-(5'-Phospho-D-1'-ribulosylformimino)-5-amino-1-(5''-phospho-D-ribosyl)-4-imidazolecarboxamide
    5.3.1.17
      R04383 5-Dehydro-4-deoxy-D-glucuronate  (4S)-4,6-Dihydroxy-2,5-dioxohexanoate
    5.3.1.20
      R01081 D-Ribose  D-Ribulose
    5.3.1.21
      R04165 11-Deoxycorticosterone  20-Hydroxy-3-oxopregn-4-en-21-al
    5.3.1.22
      R01394 Hydroxypyruvate  2-Hydroxy-3-oxopropanoate
    5.3.1.23
      R04420 S-Methyl-5-thio-D-ribose 1-phosphate  S-Methyl-5-thio-D-ribulose 1-phosphate
    5.3.1.24
      R03509 N-(5-Phospho-D-ribosyl)anthranilate  1-(2-Carboxyphenylamino)-1-deoxy-D-ribulose 5-phosphate
    5.3.1.25
      R03163 L-Fucose  L-Fuculose
    5.3.1.26
      R03240 D-Galactose 6-phosphate  D-Tagatose 6-phosphate
    5.3.1.27
      R05339 D-arabino-Hex-3-ulose 6-phosphate  D-Fructose 6-phosphate
      R09780 D-arabino-Hex-3-ulose 6-phosphate  beta-D-Fructose 6-phosphate
    5.3.1.28
      R09768 Sedoheptulose 7-phosphate  D-glycero-D-manno-Heptose 7-phosphate
      R05645 Sedoheptulose 7-phosphate  D-glycero-beta-D-manno-Heptose 7-phosphate
      R09769 Sedoheptulose 7-phosphate  D-glycero-alpha-D-manno-Heptose 7-phosphate
    5.3.1.29
      R10555 D-Ribose 1,5-bisphosphate  D-Ribulose 1,5-bisphosphate
    5.3.1.30
      R08503 5-Deoxy-D-glucuronate  2-Deoxy-5-keto-D-gluconic acid
    5.3.1.31
      R10765 6-Sulfo-beta-D-quinovose  6-Deoxy-6-sulfo-D-fructose
      R12996 6-Sulfo-beta-D-quinovose  6-Sulfo-D-rhamnose
    5.3.1.32
      R10939 (4S)-4-Hydroxy-5-phosphooxypentane-2,3-dione  3-Hydroxy-5-phosphooxypentane-2,4-dione
    5.3.1.33
      R11332 Erythrulose 1-phosphate  D-Erythrulose 4-phosphate
    5.3.1.34
      R11333 D-Erythrulose 4-phosphate  D-Erythrose 4-phosphate
    5.3.1.35
      R11721 2-Dehydro-L-erythronate  3-Dehydro-L-erythronate
      R11722 2-Dehydro-D-erythronate  3-Dehydro-L-threonate
    5.3.1.36
      R12665 D-Apiose  Apulose
    5.3.1.37
      R13008 4-Deoxy-4-sulfo-D-erythrose  4-Deoxy-4-sulfo-D-erythrulose
    5.3.1.-
      R01906 L-Xylulose  L-Lyxose
      R06589 Kanosamine 6-phosphate  Aminofructose 6-phosphate
  5.3.2 Interconverting keto- and enol-groups
    5.3.2.1
      R01378 Phenylpyruvate  2-Hydroxy-3-phenylpropenoate
      R03342 3-(4-Hydroxyphenyl)pyruvate  2-Hydroxy-3-(4-hydroxyphenyl)propenoate
    5.3.2.2
      R00363 Oxaloacetate  2-Hydroxyethylenedicarboxylate
    5.3.2.3
      R09904 dTDP-4-oxo-6-deoxy-D-glucose  dTDP-3-dehydro-6-deoxy-alpha-D-galactopyranose
    5.3.2.4
      R06424 dTDP-4-oxo-6-deoxy-D-glucose  dTDP-3-oxo-6-deoxy-D-glucose
    5.3.2.5
      R07393 2,3-Diketo-5-methylthiopentyl-1-phosphate  2-Hydroxy-3-keto-5-methylthiopentenyl-1-phosphate
    5.3.2.6
      R03966 2-Hydroxymuconate  gamma-Oxalocrotonate
      R05389 2-Hydroxy-5-methyl-cis,cis-muconate  2-Oxo-5-methyl-cis-muconate
    5.3.2.7
      R09705 1,5-Anhydro-4-deoxy-D-glycero-hex-3-en-2-ulose  1,5-Anhydro-4-deoxy-D-glycero-hex-1-en-3-ulose
    5.3.2.8
      R07839 (1E)-4-Oxobut-1-ene-1,2,4-tricarboxylate  (1E,3E)-4-Hydroxybuta-1,3-diene-1,2,4-tricarboxylate
  5.3.3 Transposing C=C bonds
    5.3.3.1
      R02644 3-Oxo-Delta5-steroid  3-Oxo-Delta4-steroid
      R01837 Dehydroepiandrosterone + NAD+  Androstenedione + NADH + H+
      R02216 Pregnenolone + NAD+  Progesterone + NADH + H+
      R02499 Testosterone + H+ + NADH  Androstenediol + NAD+
      R02840 Cortisol + H+ + NADH  11beta,17alpha,21-Trihydroxypregnenolone + NAD+
      R03327 17alpha-Hydroxypregnenolone + NAD+  17alpha-Hydroxyprogesterone + NADH + H+
      R04163 21-Hydroxypregnenolone + NAD+  11-Deoxycorticosterone + NADH + H+
      R04678 16alpha-Hydroxyandrost-4-ene-3,17-dione + H+ + NADH  16alpha-Hydroxydehydroepiandrosterone + NAD+
      R04849 11-Deoxycortisol + H+ + NADH  17alpha,21-Dihydroxypregnenolone + NAD+
      R09920 Cholesterol + NAD+  Cholest-4-en-3-one + NADH + H+
      R09955 5-Androstene-3,17-dione  Androstenedione
    5.3.3.2
      R01123 Isopentenyl diphosphate  Dimethylallyl diphosphate
    5.3.3.3
      R03031 Vinylacetyl-CoA  Crotonoyl-CoA
    5.3.3.4
      R06990 (S)-5-Oxo-2,5-dihydrofuran-2-acetate  2-Oxo-2,3-dihydrofuran-5-acetate
      R04260 2,5-Dihydro-5-oxofuran-2-acetate  2-Oxo-2,3-dihydrofuran-5-acetate
    5.3.3.5
      R03353 Lathosterol  5alpha-Cholest-8-en-3beta-ol
      R04671 4alpha-Methylcholesta-8-en-3beta-ol  Methostenol
      R04804 Zymosterol  5alpha-Cholesta-7,24-dien-3beta-ol
      R07484 4alpha-Methylfecosterol  24-Methylenelophenol
    5.3.3.6
      R03070 Methylitaconate  2,3-Dimethylmaleate
    5.3.3.7
      R02244 trans-Aconitate  cis-Aconitate
    5.3.3.8
      R04100 3-cis-Dodecenoyl-CoA  2-trans-Dodecenoyl-CoA
      R04756 cis,cis-3,6-Dodecadienoyl-CoA  trans,cis-Lauro-2,6-dienoyl-CoA
    5.3.3.9
      R04565 (13E)-(15S)-15-Hydroxy-9-oxoprosta-10,13-dienoate  (13E)-(15S)-15-Hydroxy-9-oxoprosta-11,13-dienoate
    5.3.3.10
      R04379 5-Carboxymethyl-2-hydroxymuconate  5-Carboxy-2-oxohept-3-enedioate
      R04482 4-Carboxy-2-oxo-3-hexenedioate  (1E,3E)-4-Hydroxybuta-1,3-diene-1,2,4-tricarboxylate
    5.3.3.11
      R03782 Isopiperitenone  Piperitenone
    5.3.3.12
      R03673 L-Dopachrome  5,6-Dihydroxyindole-2-carboxylate
    5.3.3.13
      R06502 (5Z,8Z,11Z,14Z,17Z)-Icosapentaenoic acid  (5Z,7E,9E,14Z,17Z)-Icosapentaenoate
    5.3.3.14
      R07639 trans-Dec-2-enoyl-[acp]  cis-Dec-3-enoyl-[acp]
    5.3.3.17
      R09707 (5S,6S)-6-Amino-5-hydroxycyclohexa-1,3-diene-1-carboxylate  (1R,6S)-6-Amino-5-oxocyclohex-2-ene-1-carboxylate
    5.3.3.18
      R09837 2-(1,2-Epoxy-1,2-dihydrophenyl)acetyl-CoA  2-Oxepin-2(3H)-ylideneacetyl-CoA
    5.3.3.19
      R11065 3-[(4R)-4-Hydroxycyclohexa-1,5-dien-1-yl]-2-oxopropanoate  3-[(1E,4R)-4-Hydroxycyclohex-2-en-1-ylidene]-2-oxopropanoate
    5.3.3.22
      R12003 Lutein  meso-Zeaxanthin
    5.3.3.23
      R12718 S-Methyl-5-thio-D-ribulose 1-phosphate  S-Methyl-1-thio-D-xylulose 5-phosphate
      R12719 S-Methyl-5-thio-D-ribulose 1-phosphate  S-Methyl-1-thio-D-ribulose 5-phosphate
    5.3.3.24
      R05125 Codeinone  Neopinone
    5.3.3.-
      R04134 2-Oxohept-3-enedioate  2-Hydroxyhepta-2,4-dienedioate
      R07872 12-Oxo-9(Z)-dodecenoic acid  Traumatin
      R09225 3-Methylmuconolactone  4-Methyl-3-oxoadipate-enol-lactone
      R11264 2-Methyl-trans-aconitate  (Z)-But-2-ene-1,2,3-tricarboxylate
  5.3.99 Other intramolecular oxidoreductases
    5.3.99.2
      R02266 Prostaglandin H2  Prostaglandin D2
    5.3.99.3
      R02265 Prostaglandin H2  Prostaglandin E2
    5.3.99.4
      R02267 Prostaglandin H2  Prostaglandin I2
    5.3.99.5
      R02268 Prostaglandin H2  Thromboxane A2
    5.3.99.6
      R03402 (9Z,15Z)-(13S)-12,13-Epoxyoctadeca-9,11,15-trienoic acid  (9S,13S,15Z)-12-Oxophyto-10,15-dienoate
    5.3.99.7
      R02615 Styrene oxide  Phenylacetaldehyde
      R10697 (S)-2-Phenyloxirane  Phenylacetaldehyde
    5.3.99.8
      R07320 Violaxanthin  Capsorubin
      R07321 Antheraxanthin  Capsanthin
    5.3.99.9
      R06948 Violaxanthin  Neoxanthin
      R06951 9-cis-Violaxanthin  9'-cis-Neoxanthin
    5.3.99.10
      R09977 2-[(2R,5Z)-2-Carboxy-4-methylthiazol-5(2H)-ylidene]ethyl phosphate  2-(2-Carboxy-4-methylthiazol-5-yl)ethyl phosphate
    5.3.99.11
      R09952 1-Keto-D-chiro-inositol  2,4,6/3,5-Pentahydroxycyclohexanone
    5.3.99.12
      R12914 (E)-Alk-1-en-1-SO-peroxol  (Z)-Alkanethial oxide
    5.3.99.13
      R13373 S-Adenosyl-L-methionine + Reduced acceptor  5'-Deoxyadenosin-5'-yl radical + L-Methionine + Acceptor
      R13374 5'-Deoxyadenosin-5'-yl radical + dAMP + Acceptor  4'-Phospho-dehydrooxetanocin + 5'-Deoxyadenosine + Reduced acceptor
      R13375 dAMP + S-Adenosyl-L-methionine  4'-Phospho-dehydrooxetanocin + 5'-Deoxyadenosine + L-Methionine
    5.3.99.-
      R06912 2-Hydroxy-8-methylchromene-2-carboxylate  2-Hydroxy-3-methylbenzalpyruvate

Name of this hierarchy: Enzymatic Reactions
KEGG BRITE hierarchy br08201
